# High-affinity branched-chain amino acid transport ATP-binding protein livG (livG, b3455, UniProt P0A9S7); also called LIV-I protein G

Organism: Escherichia coli K-12 MG1655
Location: Cytoplasmic
General function: Involved in nucleotide binding
Specific function: Component of the leucine-specific transport system

## Reactions
L-Leucine + Adenosine triphosphate + Water => L-Leucine + Adenosine diphosphate + Phosphate + Hydrogen ion + ADP
L-Valine + Adenosine triphosphate + Water => L-Valine + Adenosine diphosphate + Pyrophosphate + Hydrogen ion + ADP
L-Isoleucine + Adenosine triphosphate + Water => L-Isoleucine + Adenosine diphosphate + Phosphate + Hydrogen ion + ADP

## Metabolites
Adenosine triphosphate; ADP; Hydrogen ion; L-Alanine; L-Isoleucine; L-Leucine; L-Threonine; L-Valine; Phosphate; Water

## Gene Ontology
Function: adenyl nucleotide binding; adenyl ribonucleotide binding; ATP binding; ATPase activity; binding; catalytic activity; hydrolase activity; hydrolase activity, acting on acid anhydrides; hydrolase activity, acting on acid anhydrides, in phosphorus-containing anhydrides; nucleoside binding; nucleoside-triphosphatase activity; nucleotide binding; purine nucleoside binding; pyrophosphatase activity

## References
PMID 2195019, PMID 9278503, PMID 16738553, PMID 8041620